Pathway figure: S-glutathionylation as a regulator of the JNK and MAPK signaling pathways in cancer
Paper: Molecular Mechanisms and Clinical Implications of Reversible Protein S-Glutathionylation. John J. Mieyal, et al. Antioxid Redox Signal. 2008 Nov;10(11):1941-1988. PMC2774718, FIG. 8
Candidate Homo sapiens genes, from OCR of the figure and alias matching: MAP2K7, NRAS, MAP2K4, MAPK8, MAPK3, MAP2K1, MAP3K11, MAPK10, MAPK9, MAPK1, FOS, MAP2K3, HRAS, MAP3K1, MAP3K5, MAP2K6, BRAF, KRAS, ARAF, MAP3K4, RAF1, MAP2K2, RPS6KA5

Caption: S-glutathionylation as a regulator of the JNK and MAPK signaling pathways in cancer. This figure depicts several sites in the JNK pathway and in other signaling pathways in cancer cells where reversible S-glutathionylation may serve as a potential regulatory mechanism (e.g., Ras-SSG, MAPK/ERK kinase kinase 1 (MEKK1)-SSG, c-Jun-SSG, glutathione S-transferase (GSTpi-SSG).
